Regulated entity: ERCC6L
Type: protein
Organism: Homo sapiens
Identifier: Q2NKX8
Protein name: DNA excision repair protein ERCC-6-like

Curated causal relations that act on it:
CDK1 (Cyclin-dependent kinase 1) up-regulates ERCC6L by phosphorylation at Thr1063 (VKQFDAStPKNDISP).
  Evidence (PMID 17218258; Homo sapiens): Following phosphorylation of pich on the cdk1 site t1063, plk1 is recruited to pich and controls its localization. Starting in prometaphase, pich accumulates at kinetochores and inner centromeres.

PLK1 (Serine/threonine-protein kinase PLK1) up-regulates ERCC6L by relocalization.
  Evidence (PMID 17218258; Homo sapiens): Human pich was identified as an interaction partner and substrate of plk1. Our data indicate that plk1 prevents the association of pich with chromosome arms and restricts its localization to the kt/centromere region